Relations of Homo sapiens MAMLD1 in Comparative Toxicogenomics Database, through Pathway Commons

MAMLD1 is affected by 17beta-estradiol [PMID 31614463]; 2,3,7,8-tetrachlorodibenzodioxine [PMID 20106945]; Aflatoxin B2 alpha [PMID 30157460]; Delta(9)-tetrahydrocannabinol [PMID 29691375]; N(alpha)-methyl-L-tryptophan [PMID 31054353]; S-(1,2-dichlorovinyl)-L-cysteine [PMID 35811015]; Zinc deficiency [PMID 18593933]; aflatoxin B1 [PMID 27153756, 30157460]; benzo[a]pyrene [PMID 27901495, 30157460]; benzo[a]pyrene diol epoxide I [PMID 19150397, 20382639]; benzo[e]pyrene [PMID 30157460]; bis(2-ethylhexyl) phthalate [PMID 31163220]; bisphenol A [PMID 29275510]; cadmium atom [PMID 35301059]; calcitriol [PMID 16002434]; cisplatin [PMID 27392435]; cyclosporin A [PMID 20106945, 27989131]; diallyl disulfide [PMID 36758788]; disodium selenite [PMID 18175754]; doxorubicin [PMID 29803840, 30031762]; fulvestrant [PMID 31601247]; lipopolysaccharide [PMID 35811015]; methapyrilene [PMID 30157460]; nickel sulfate [PMID 22714537]; potassium chromate [PMID 22714537].
MAMLD1 is affected by silicon dioxide [PMID 25351596]; sunitinib [PMID 31533062]; tert-butyl hydroperoxide [PMID 15336504]; valproic acid [PMID 23179753, 25979313, 27188386, 29154799]; vorinostat [PMID 27188386].